Novel Insights of Lymphomagenesis of Helicobacter pylori-Dependent Gastric Mucosa-Associated Lymphoid Tissue Lymphoma.
Novel Insights of Lymphomagenesis of Helicobacter pylori-Dependent Gastric Mucosa-Associated Lymphoid Tissue Lymphoma. Sung-Hsin Kuo, et al. Cancers (Basel). 2019 Apr;11(4):547. PMC6520890, Figure 1

The cytotoxin-associated gene A (CagA) deregulates intracellular signaling pathways in B-lymphocytes in tyrosine phosphorylation-dependent and -independent manners to initiate the lymphomagenesis of Helicobacter pylori (HP)-dependent gastric mucosa-associated lymphoid tissue (MALT) lymphoma. The HP protein CagA was translocated into B lymphocytes and co-immunoprecipitated with phospho-Src homology-2 domain-containing phosphatase (SHP-2), and further activated extracellular signal-regulated kinase (ERK), p38 mitogen-activated protein kinase (MAPK), B cell lymphoma (Bcl)-2-associated death promoter (BAD), Bcl-2, and Bcl-xL. The tyrosine phosphorylation-dependent signaling pathway promotes the proliferation and inhibits the apoptosis of B lymphocytes, allowing these B-lymphocytes to acquire an oncogenic survival ability and develop hematological malignancies. In contrast, the signaling pathways from the CagA tyrosine phosphorylation-independent pathway, including the impairment of p53 and inhibition of Janus kinase (JAK)/STAT, resulted in the suppression of apoptosis and the inhibition of proliferation of B-lymphocytes, respectively. The imbalance between apoptosis and proliferation leads to the pathogenesis and development of HP-dependent gastric MALT lymphoma.

Automatic matches of the figure's words to Homo sapiens gene names (unchecked): AKT1, HP, MAPK1, MDM2, STAT6, STAT2, JAK1, IL3, JAK2, JAK3, TYK2, STAT1, BCL2, S100A8, MAPK3, STAT5A, STAT5B, MAPK12, MAPK13, MAPK11, MAPK10, MAPK14, MAPK8, BCL2L1, STAT3, STAT4, CASP14, PTPN11, MAPK9, TP53
